Pathway figure: Visualize one metabolic pathway
Paper: MetNetGE: interactive views of biological networks and ontologies. Ming Jia, et al. BMC Bioinformatics. 2010;11:469-469. PMC2946353, F1

Caption: Visualize one metabolic pathway. The pathway ethylene biosynthesis and methionine cycle is drawn using the yFiles Organic layout style [] in Cytoscape (left) and 3D tiered layout in MetNetGE (right). The metabolite layer is chosen as the major plane in MetNetGE. The 3D tiered layout shows that the basic metabolic flow is a cycle in the metabolite layer and that three protein complexes catalyze the metabolic reactions (blue edges from the polypeptide layer to the metabolite layer).
